Pathway figure: Upstream regulators of the Hippo pathway
Paper: Upstream regulators of the Hippo pathway. Fa-Xing Yu, et al. Cell Cycle. 2012 Nov 15;11(22):4097-4098. PMC3524194, F1
Candidate Homo sapiens genes, from OCR of the figure and alias matching: LPA, RHO, MST1, SAV1, LATS1

Caption: Figure 1. GPCR signaling regulates the Hippo pathway. Gα12/13-, Gαq/11- and Gαi/o-coupled receptors and ligands activate Rho GTPases, inhibit Lats1/2 and induce YAP/TAZ. Gαs-coupled receptors and ligands induce Lats1/2, leading to inhibition of YAP/TAZ activity. Mechanical cues may also modulate YAP/TAZ activity by regulating Rho GTPases. YAP/TAZ regulates a transcriptional program to control organ size, tumorigenesis and stem cell maintenance.
